Reaction catalysed:
- uracil 5-carboxylate + H(+) = uracil + CO2
Rhea reactions: uracil 5-carboxylate + H(+) = uracil + CO2 (RHEA:17685)
Cofactors recorded on its proteins: Zn(2+) (4)

Swiss-Prot proteins (4 in 4 organisms):
- Cordyceps militaris (strain CM01) (Caterpillar fungus): CCM_01452 (G3J531)
- Metarhizium robertsii (strain ARSEF 23 / ATCC MYA-3075) (Metarhizium anisopliae (strain ARSEF 23)): MAA_05919 (E9F0X0)
- Neurospora crassa: Q66Q79
- Neurospora crassa (strain ATCC 24698 / 74-OR23-1A / CBS 708.71 / DSM 1257 / FGSC 987): NCU06417 (Q7RYZ8)

This is EC 4.1.1.66, uracil-5-carboxylate decarboxylase.
Other names: uracil-5-carboxylate carboxy-lyase; uracil-5-carboxylic acid decarboxylase
Class: Lyases (EC 4.-.-.-) > Carbon-carbon lyases (EC 4.1.-.-) > Carboxy-lyases (EC 4.1.1.-)
